Receptor: sev
Organism: Drosophila melanogaster
Protein name: Protein sevenless

Ligands in cell-cell communication lists:
1. boss (Protein bride of sevenless): listed by FlyPhoneDB, FlyPhoneDB2; EGFR signaling pathway; high rank; annotation